Reaction: beta-D-xylose + 4-nitrophenol = 4-nitrophenyl-beta-D-xylobioside + H2O
Not balanced or not checked.
Compounds:
- beta-D-xylose (MNXM5071; chebi:28161), C5H10O5, charge 0, SMILES O[C@@H]1[C@@H](O)[C@H](O)OC[C@H]1O
- 4-nitrophenol (MNXM526; chebi:57917), C6H4NO3, charge -1, SMILES O=[N+]([O-])C1=CC=C([O-])C=C1
- 4-nitrophenyl-beta-D-xylobioside (MNXM66247; metacycM:CPD-13214), C16H21NO11, charge 0, SMILES O=[N+]([O-])C1=CC=C(O[C@@H]2OC[C@@H](O[C@@H]3OC[C@@H](O)[C@H](O)[C@H]3O)[C@H](O)[C@H]2O)C=C1
- H2O (WATER; mnx:WATER), H2O, charge 0, SMILES [H]O[H]

The same reaction in each source database:
- SABIO-RK: H2O + 4-Nitrophenyl-beta-D-xylobioside = beta-D-Xylose + p-Nitrophenol

Names: endo-1,4-beta-xylanase
EC numbers: 3.2.1.8 (endo-1,4-beta-xylanase)
Source identifiers: SABIO-RK 10602
MetaNetX MNXR129868
